MALL, mal, T-cell differentiation protein-like (Macaca mulatta)

Lipid-related gene in the LIPID MAPS Proteome Database (LMP014338). Gene ID 696102. UniProt F6UWR3.

Map Location: chromosome:13
GO component: clathrin-coated vesicle (IEA); Golgi membrane (IEA); integral component of membrane (IEA); membrane raft (IEA); plasma membrane (IEA)
Domains: Marvel domain; Myelin and lymphocyte (MAL) protein